Pathway analysis
Host lipidome analysis during rhinovirus replication in HBECs identifies potential therapeutic targets. An Nguyen, et al. J Lipid Res. 2018 Sep;59(9):1671-1684. PMC6121942, F3

Pathway analysis. A: FA synthesis pathways in infected cells demonstrated by comparing the 3 hpi time point to the 2 hpi time point. B: Active pathways in infected cells comparing 2 hpi to baseline (time 0). Green and red arrows show reactions with positive and negative Z-scores, respectively, thus showing pathways with increased and decreased reactivity. The boxes highlight potential changed pathways based on Z-scores.
